Organism: Homo sapiens
Source: CollecTRI
Content: signed transcription factor to target gene interactions collected from curated and text-mined resources

Activated targets (1):
- CCND1 (cyclin D1): TRRUST; PMID 17510080

Transcription factor: RNF14 (ring finger protein 14)
